DYDC1 (DPY30 domain containing 1)
Signalling relations curated in SPIKE. Organism: Homo sapiens.

Interacts with: USHBP1 (Y2H) [PMID 16189514, 17145710]; DPY30 (Y2H) [PMID 16189514]; NME5 (Y2H) [PMID 16189514, 17145710]; MID2 (Y2H) [PMID 16189514, 17145710]